Automatic matches of the figure's words to Homo sapiens gene names (unchecked): LIG3, PCNA, XPA, POLE, RCC1, ERCC1

Caption: Figure 1A. Potential roles of NER in DLBCL cells chemoresistance. (A) Doxorubicin induced DNA adducts: Repair of DNA adducts by transcription-coupled NER or by global genomic NER differs in their initial steps. Transcription-coupled NER involves Cockayne syndrome WD repeat protein A (CSA) and CSB, whereas in GG-NER recognition is dependent on XPC-HR23B and DDB proteins. XPA, replication protein A (RPA) and TFIIH are involved in both pathways. Thereafter, the steps are common, with excision of the damaged oligonucleotide by XPG and ERCC1-XPF, then resynthesis of the intact oligonucleotide and ligation are accomplished by DNA polymerase-δ or polymerase-ε and DNA ligase 3 (LIG3). (B) Cyclophosphamide or doxorubicin induced ICLs: Progression of replication forks will be blocked by ICL. Stalled replication forks triggers surveillance mechanisms and the initial event, the incising of ICLs by serial or combined activities of XPF-ERCC1 and MUS81-EME1. These nucleases cut one strand of the damaged DNA, unhooking the ICL and leaving a gap that is bypassed by translesion synthesis polymerases (TLS). NER removes monoadducts and repairs the gap. The remaining DSB is repaired by homologous recombination repair.
Paper: Nucleotide excision DNA repair pathway as a therapeutic target in patients with high-risk diffuse large B cell lymphoma. Caroline Bret, et al. Cell Cycle. 2013 Jun 15;12(12):1811-1812. PMC3735686
Pathway figure: Nucleotide excision DNA repair pathway as a therapeutic target in patients with high-risk diffuse large B cell lymphoma
